EC 5.4.99.22: 23S rRNA pseudouridine2605 synthase (BRENDA)
Reaction: 23S rRNA uridine2605 = 23S rRNA pseudouridine2605
Class: Isomerases > Intramolecular transferases > Transferring other groups
Synonyms: RluB, YciL

Jiang, M.; Sullivan, S.M.; Walker, A.K.; Strahler, J.R.; Andrews, P.C.; Maddock, J.R. Identification of novel Escherichia coli ribosome-associated proteins using isobaric tags and multidimensional protein identification techniques (2007), J. Bacteriol., 189, 3434-3444.
Organisms: Escherichia coli
Protein: rluB (P37765)
Substrates and products: 23S rRNA uridine2605 -> 23S rRNA pseudouridine2605
Function: malfunction (deletion of rluB leads to accumulation of free 30S and 50S ribosomal subunits. Growth of an rluB deletion mutant is impaired in the cold); physiological function (RluB is associated with a particle that migrates slightly slower than the 50S ribosomal subunit, suggesting that it acts during 50S subunit maturation)
Localisation: RluB is associated with a particle the migrates slightly slower than the 50S ribosomal subunit, suggesting that it acts during 50S subunit maturation

Del Campo, M.; Kaya, Y.; Ofengand, J. Identification and site of action of the remaining four putative pseudouridine synthases in Escherichia coli (2001), RNA, 7, 1603-1615.
Organisms: Escherichia coli
Protein: rluB (P37765)
Natural substrates and products: 23S rRNA uridine2605 -> 23S rRNA pseudouridine2605
Substrates and products: 23S rRNA uridine2605 -> 23S rRNA pseudouridine2605 (the conserved active site residue Asp110 is essential for activity)
Function: malfunction (no formation of pseudouridine2605 in 23S rRNA of an rluB null mutant. An rluB null mutant or an rluB rluF double null mutant exhibits no obvious growth defect)
Variants: D110N (inactive mutant enzyme); D110T (inactive mutant enzyme)
Names used: RluB; YciL

Czudnochowski, N.; Ashley, G.W.; Santi, D.V.; Alian, A.; Finer-Moore, J.; Stroud, R.M. The mechanism of pseudouridine synthases from a covalent complex with RNA, and alternate specificity for U2605 versus U2604 between close homologs (2014), Nucleic Acids Res., 42, 2037-2048.
Organisms: Escherichia coli
Protein: rluB (P37765)
Crystal structure: the 1.3 A structure of RluB in complex with a 21-mer stem-loop substrate, in which U2605 is substituted by 5-fluorouridine. The structure reveals a covalent bond between the phenolic hydroxyl of the conserved active site Tyr140 and C6 of the isomerized 5-fluorouridine
Cloning: expressed in Escherichia coli as a His-tagged fusion protein
Purification: using Ni-NTA chromatography
Names used: RluB